MNXR164640: serine-type anaerobic sulfatase-maturating enzyme

Reaction: a [sulfatase] L-serine + S-adenosyl-L-methionine = 5'-deoxyadenosine + L-3-oxoalanine residue + H(+) + L-methionine
Mass and charge balanced.
Compounds:
- a [sulfatase] L-serine (MNXM1089834; metacycM:Sulfatase-L-Serine), C3H5NO2*2, charge 0, SMILES [*]N[C@@H](CO)C([*])=O
- S-adenosyl-L-methionine (MNXM1363767; chebi:59789), C15H23N6O5S, charge 1, SMILES C[S+](CC[C@H]([NH3+])C(=O)[O-])C[C@H]1O[C@@H](N2C=NC3=C2N=CN=C3N)[C@H](O)[C@@H]1O
- 5'-deoxyadenosine (MNXM1103313; chebi:17319), C10H13N5O3, charge 0, SMILES C[C@H]1O[C@@H](N2C=NC3=C2N=CN=C3N)[C@H](O)[C@@H]1O
- L-3-oxoalanine residue (MNXM148776; chebi:85621), C3H3NO2*2, charge 0, SMILES [*]N[C@@H](C=O)C([*])=O
- H(+) (MNXM1; mnx:PROTON), H, charge 1, SMILES [H+]
- L-methionine (MNXM738804; chebi:57844), C5H11NO2S, charge 0, SMILES CSCC[C@H]([NH3+])C(=O)[O-]
EC numbers: 1.1.98.7 (serine-type anaerobic sulfatase-maturating enzyme)

The same reaction in each source database:
- MetaCyc RXN-20179: S-adenosyl-L-methionine + a [sulfatase] L-serine => a [sulfatase]-3-oxo-L-alanine + 5'-deoxyadenosine + L-methionine + H+
